Organism: Shewanella putrefaciens (strain CN-32 / ATCC BAA-453)

Member: 7-cyano-7-deazaguanine synthase, gene queC (Sputcn32_1854), UniProt A4Y6J4, EC 6.3.4.20
  7-carboxy-7-carbaguanine + NH4(+) + 2 ATP => 7-cyano-7-carbaguanine + 2 AMP + 2 diphosphate + 2 H(+) [RHEA:27982]
  7-carboxy-7-carbaguanine + ATP + H(+) => 7-carboxyadenylyl-7-carbaguanine + diphosphate [RHEA:85175]
  7-carboxyadenylyl-7-carbaguanine + NH4(+) => 7-amido-7-carbaguanine + AMP + 2 H(+) [RHEA:85179]
  7-amido-7-carbaguanine + ATP => 7-iminomethyladenylyl-7-carbaguanine + diphosphate [RHEA:85183]
  7-iminomethyladenylyl-7-carbaguanine => 7-cyano-7-carbaguanine + AMP + H(+) [RHEA:85187]
  Cofactors: Zn(2+)
  Function: Catalyzes the ATP-dependent conversion of 7-carboxy-7-deazaguanine (CDG) to 7-cyano-7-deazaguanine (preQ(0)).
  Evidence for the pathway: by sequence model

Pathway: 7-cyano-7-deazaguanine biosynthesis (purine metabolism) in Shewanella putrefaciens (strain CN-32 / ATCC BAA-453).
